MNXR118599: p-aminobenzoate:hexaprenyldiphosphate heaxaprenyltransferase

Reaction: diphosphate + 4-amino-3-(all-trans-hexaprenyl)benzoate = 4-aminobenzoate + all-trans-hexaprenyl diphosphate
Mass and charge balanced.
Compounds:
- diphosphate (MNXM11; chebi:33019), HO7P2, charge -3, SMILES [H]OP(=O)([O-])OP(=O)([O-])[O-]
- 4-amino-3-(all-trans-hexaprenyl)benzoate (MNXM147780; chebi:142618), C37H54NO2, charge -1, SMILES CC(C)=CCC/C(C)=C/CC/C(C)=C/CC/C(C)=C/CC/C(C)=C/CC/C(C)=C/CC1=CC(C(=O)[O-])=CC=C1N
- 4-aminobenzoate (MNXM421; chebi:17836), C7H6NO2, charge -1, SMILES NC1=CC=C(C(=O)[O-])C=C1
- all-trans-hexaprenyl diphosphate (MNXM726465; chebi:58179), C30H49O7P2, charge -3, SMILES CC(C)=CCC/C(C)=C/CC/C(C)=C/CC/C(C)=C/CC/C(C)=C/CC/C(C)=C/COP(=O)([O-])OP(=O)([O-])[O-]
EC numbers: 2.5.1.39 (4-hydroxybenzoate polyprenyltransferase)

The same reaction in each source database:
- MetaCyc RXN-14291: all-trans-hexaprenyl diphosphate + 4-aminobenzoate => 3-all trans-hexaprenyl-4-aminobenzoate + diphosphate
- Rhea 58388: all-trans-hexaprenyl diphosphate + 4-aminobenzoate = 4-amino-3-(all-trans-hexaprenyl)benzoate + diphosphate
- ModelSEED rxn41829 (p-aminobenzoate:hexaprenyldiphosphate heaxaprenyltransferase): ABEE + all-trans-Hexaprenyl diphosphate = PPi + H+ + 3-hexaprenyl-4-aminobenzoate
